Pathway figure: Regulatory role of AP-2B in monoaminergic neurotransmitter systems: insights on its signalling pathway, linked disorders and theragnostic potential
Paper: The regulatory role of AP-2β in monoaminergic neurotransmitter systems: insights on its signalling pathway, linked disorders and theragnostic potential. Mohamed H. Al-Sabri, et al. Cell Biosci. 2022;12:151. PMC9461128, F2
Possible Homo sapiens genes, matched automatically to the figure's text: CITED4, YEATS4, MYC, KCTD1, TFAP2B, UBC, TP53, CITED2, SYT4, CITED1
Possible Mus musculus genes, matched automatically to the figure's text: Cited4, Yeats4, Myc, Kctd1, Tfap2b, Ubc, Cited2, Syt4, Cited1

Caption: Protein interaction network of AP-2β factor. The image was taken from the STRING database [] where the active interaction source is only experiments and the interaction score is of medium confidence (0.4). The blue line indicates binding, the purple catalysis, and the black reaction. YEATS4: YEATS domain-containing protein 4; KCTD1: potassium channel tetramerization domain 1; MYC: MYC proto-oncogene; TP53, cellular tumour antigen p53; UBC: ubiquitin carrier protein 9; UBE2I, ubiquitin-conjugating enzyme E2 I; SYT4: Synaptotagmin-4; CITED2 & CITED4: Cpb/p300-interacting transactivator 2 & 4
